TNFSF11
Organism: Homo sapiens

Complexes listed under this subunit:
- TNFRSF11B, TNFSF11 [PDB; PDB:3urf]